nde1 (ZFIN:ZDB-GENE-050913-61)
Organism: Danio rerio
Type: Gene Ontology causal activity model

Annotated activities:
- nde1 acts causally upstream of or within regulation of cell projection size [PMID 21394081]